MNXR207002: reaction in the MetaNetX namespace

Reaction: Torasemide-M1 (MNXM1560775) + O2 (MNXM735438) = Torasemide-M5 (MNXM1560777) + H(+) (MNXM1) + H2O (WATER)
Mass and charge balanced.
Compounds:
- Torasemide-M1 (MNXM1560775; vmhM:tmdm1), C16H19N4O4S, charge -1, SMILES CC(C)[N-]C(=O)NS(=O)(=O)C1=CNC=CC1=NC1=CC=CC(CO)=C1
- O2 (MNXM735438; chebi:15379), O2, charge 0, SMILES O=O
- Torasemide-M5 (MNXM1560777; vmhM:tmdm5), C16H16N4O5S, charge -2, SMILES CC(C)[N-]C(=O)NS(=O)(=O)C1=CNC=CC1=NC1=CC=CC(C(=O)[O-])=C1
- H(+) (MNXM1; mnx:PROTON), H, charge 1, SMILES [H+]
- H2O (WATER; mnx:WATER), H2O, charge 0, SMILES [H]O[H]

The same reaction in each source database:
- VMH TMDM5hr: O2 + Torasemide-M1 => Water + h + Torasemide-M5
